Regulator: HSPA8
Type: protein
Organism: Homo sapiens
Identifier: P11142
Protein name: Heat shock cognate 71 kDa protein

Targets:
1. HSPA8 up-regulates the activity of Chaperone-mediated autophagy (phenotype) (indirect). PMID 2799391
2. HSPA8 up-regulates the activity of RNF5 by binding. PMID 21148293
3. HSPA8 destabilizes AP-2/clathrin vescicle (complex) by binding. PMID 24789820
4. HSPA8 down-regulates the quantity of CFTR by binding. PMID 21148293
5. HSPA8 is a component of PRP19-CDC5L (complex). PMID 20176811